Pathway: L-asparagine biosynthesis
Organism: Streptococcus pyogenes serotype M4 (strain MGAS10750)

Class: Amino-acid biosynthesis

Sub-pathway: L-asparagine from L-aspartate (ammonia route)
Step 1 of 1: Aspartate--ammonia ligase, gene asnA (MGAS10750_Spy1376), UniProt Q1J5R0, EC 6.3.1.1
  L-aspartate + NH4(+) + ATP = L-asparagine + AMP + diphosphate + H(+) [RHEA:11372]
  Location: Cytoplasm
  Evidence for the pathway: by sequence model
